MNXR206217: reaction in the MetaNetX namespace

Reaction: 2-Oleoylglycerophosphocholine (MNXM1560698) [side 1] + H(+) (MNXM1) [side 2] + ADP (MNXM40333) [side 2] + phosphate (MNXM9) [side 2] = 2-Oleoylglycerophosphocholine (MNXM1560698) [side 2] + ATP (MNXM3) [side 2] + H2O (WATER) [side 2]
Mass and charge balanced. Transport between compartments.
Compounds:
- 2-Oleoylglycerophosphocholine (MNXM1560698; vmhM:pchol2ole_hs), C26H53NO7P, charge 1, SMILES CCCCCCCCC=CCCCCCCCC(=O)OC(CO)COP(=O)(O)OCC[N+](C)(C)C
- H(+) (MNXM1; mnx:PROTON), H, charge 1, SMILES [H+]
- ADP (MNXM40333; chebi:456216), C10H12N5O10P2, charge -3, SMILES NC1=NC=NC2=C1N=CN2[C@@H]1O[C@H](COP(=O)([O-])OP(=O)([O-])[O-])[C@@H](O)[C@H]1O
- phosphate (MNXM9; chebi:43474), HO4P, charge -2, SMILES [H]OP(=O)([O-])[O-]
- ATP (MNXM3; chebi:30616), C10H12N5O13P3, charge -4, SMILES NC1=NC=NC2=C1N=CN2[C@@H]1O[C@H](COP(=O)([O-])OP(=O)([O-])OP(=O)([O-])[O-])[C@@H](O)[C@H]1O
- H2O (WATER; mnx:WATER), H2O, charge 0, SMILES [H]O[H]

The same reaction in each source database:
- VMH PCHOL2OLE_HSABCt: Water [cytosol] + ATP [cytosol] + 2-Oleoylglycerophosphocholine [cytosol] => h [cytosol] + ADP [cytosol] + hydrogenphosphate [cytosol] + 2-Oleoylglycerophosphocholine [extracellular]
